The Influenza Virus Hemagglutinin/Fusion Pore-forming Protein (Influenza-H/FPP) Family (TC 1.G.14)
============================================================

Transporter Classification Database family. Class 1: Channels/Pores; subclass 1.G: Viral Fusion Pores. Superfamily: Membrane Fusion Pore (MFP) Superfamily.

Hemagglutinin (HA) is the viral protein that facilitates the entry of influenza viruses into host cells. This protein controls two critical aspects of entry: virus binding and membrane fusion. In order for HA to carry out these functions, it must first undergo a priming step, proteolytic cleavage, which renders it fusion competent. Membrane fusion commences from inside the endosome after a drop in lumenal pH and an ensuing conformational change in HA that leads to the hemifusion of the outer membrane leaflets of the virus and endosome, the formation of a stalk between them, followed by pore formation (Hamilton et al. 2012). Influenza HA-catalyzed topological conversion of target membranes during fusion is associated with a loss of membrane integrity (Haldar et al. 2018). Staring et al. 2018 described the different mechanisms that viruses have evolved to escape the endosomal compartment and counteract cellular protection mechanisms. Viral glycoproteins, such as influenza hemagglutinin (HA) and human immunodeficiency virus gp41, are anchored by a single TMS to the viral envelope membrane. The fusion peptides (FP) of the glycoproteins insert into the host membrane and initiate membrane fusion. The FP-TMS pair increases the lipid order at all positions, which has a greater lipid ordering effect than the each of the FP or TMD alone, and this effect reaches deeper into the membranes. This interaction may provide driving force in different stages of membrane fusion: initialization, transition from hemifusion stalk to transmembrane contact, and fusion pore formation (Lai and Freed 2015).